Relations of Homo sapiens SPMIP4 in Comparative Toxicogenomics Database, through Pathway Commons
Gene-to-gene relations here were derived automatically, often by joining two papers through a shared chemical. They need not mean that one gene acts on the other.

SPMIP4 has its state changed by AQP7 [PMID 11972053, 32406909]; AQP9 [PMID 11972053, 19341753, 32406909]; AS3MT [PMID 28537708, 32406909]; CTSL [PMID 23968587, 32406909]; GSTO1 [PMID 16930657, 32406909]; PNP [PMID 12928150, 19248796, 32406909]; SLCO1B1 [PMID 16479312, 32406909].
SPMIP4 is affected by Delta(9)-tetrahydrocannabinol [PMID 29691375]; all-trans-retinoic acid [PMID 33167477]; amiodarone [PMID 19774075]; arsenite(3-) [PMID 32406909]; benzo[a]pyrene [PMID 27901495]; cadmium atom [PMID 23369406, 35301059]; cyclosporin A [PMID 25562108]; nickel sulfate [PMID 22714537]; sodium arsenite [PMID 22714537]; sunitinib [PMID 31533062]; thimerosal [PMID 27188386]; trichostatin A [PMID 24935251]; valproic acid [PMID 29154799].
SPMIP4 is in a complex with G3BP1.